Curated chemical-gene interactions, Comparative Toxicogenomics Database (part 67 of 110)
Organism: Homo sapiens

- [NOG protein co-treated with entinostat co-treated with the compound co-treated with 4-(5-benzo(1,3)dioxol-5-yl-4-pyridin-2-yl-1H-imidazol-2-yl)benzamide] results in increased expression of PRRG1 mRNA (PMID 27188386)
- [NOG protein co-treated with entinostat co-treated with the compound co-treated with 4-(5-benzo(1,3)dioxol-5-yl-4-pyridin-2-yl-1H-imidazol-2-yl)benzamide] results in increased expression of PRRG4 mRNA (PMID 27188386)
- [NOG protein co-treated with entinostat co-treated with the compound co-treated with 4-(5-benzo(1,3)dioxol-5-yl-4-pyridin-2-yl-1H-imidazol-2-yl)benzamide] results in increased expression of PRRX1 mRNA (PMID 27188386)
- [NOG protein co-treated with entinostat co-treated with the compound co-treated with 4-(5-benzo(1,3)dioxol-5-yl-4-pyridin-2-yl-1H-imidazol-2-yl)benzamide] results in increased expression of PRSS12 mRNA (PMID 27188386)
- [NOG protein co-treated with entinostat co-treated with the compound co-treated with 4-(5-benzo(1,3)dioxol-5-yl-4-pyridin-2-yl-1H-imidazol-2-yl)benzamide] results in increased expression of PRSS8 mRNA (PMID 27188386)
- [NOG protein co-treated with entinostat co-treated with the compound co-treated with 4-(5-benzo(1,3)dioxol-5-yl-4-pyridin-2-yl-1H-imidazol-2-yl)benzamide] results in increased expression of PTCHD1 mRNA (PMID 27188386)
- [NOG protein co-treated with entinostat co-treated with the compound co-treated with 4-(5-benzo(1,3)dioxol-5-yl-4-pyridin-2-yl-1H-imidazol-2-yl)benzamide] results in increased expression of PXDC1 mRNA (PMID 27188386)
- [NOG protein co-treated with entinostat co-treated with the compound co-treated with 4-(5-benzo(1,3)dioxol-5-yl-4-pyridin-2-yl-1H-imidazol-2-yl)benzamide] results in increased expression of PYCARD mRNA (PMID 27188386)
- [NOG protein co-treated with entinostat co-treated with the compound co-treated with 4-(5-benzo(1,3)dioxol-5-yl-4-pyridin-2-yl-1H-imidazol-2-yl)benzamide] results in increased expression of PYY mRNA (PMID 27188386)
- [NOG protein co-treated with entinostat co-treated with the compound co-treated with 4-(5-benzo(1,3)dioxol-5-yl-4-pyridin-2-yl-1H-imidazol-2-yl)benzamide] results in increased expression of RAB11FIP4 mRNA (PMID 27188386)
- [NOG protein co-treated with entinostat co-treated with the compound co-treated with 4-(5-benzo(1,3)dioxol-5-yl-4-pyridin-2-yl-1H-imidazol-2-yl)benzamide] results in increased expression of RAB17 mRNA (PMID 27188386)
- [NOG protein co-treated with entinostat co-treated with the compound co-treated with 4-(5-benzo(1,3)dioxol-5-yl-4-pyridin-2-yl-1H-imidazol-2-yl)benzamide] results in increased expression of RAB20 mRNA (PMID 27188386)
- [NOG protein co-treated with entinostat co-treated with the compound co-treated with 4-(5-benzo(1,3)dioxol-5-yl-4-pyridin-2-yl-1H-imidazol-2-yl)benzamide] results in increased expression of RAB29 mRNA (PMID 27188386)
- [NOG protein co-treated with entinostat co-treated with the compound co-treated with 4-(5-benzo(1,3)dioxol-5-yl-4-pyridin-2-yl-1H-imidazol-2-yl)benzamide] results in increased expression of RAB31 mRNA (PMID 27188386)
- [NOG protein co-treated with entinostat co-treated with the compound co-treated with 4-(5-benzo(1,3)dioxol-5-yl-4-pyridin-2-yl-1H-imidazol-2-yl)benzamide] results in increased expression of RAB3A mRNA (PMID 27188386)
- [NOG protein co-treated with entinostat co-treated with the compound co-treated with 4-(5-benzo(1,3)dioxol-5-yl-4-pyridin-2-yl-1H-imidazol-2-yl)benzamide] results in increased expression of RABGAP1L mRNA (PMID 27188386)
- [NOG protein co-treated with entinostat co-treated with the compound co-treated with 4-(5-benzo(1,3)dioxol-5-yl-4-pyridin-2-yl-1H-imidazol-2-yl)benzamide] results in increased expression of RAC2 mRNA (PMID 27188386)
- [NOG protein co-treated with entinostat co-treated with the compound co-treated with 4-(5-benzo(1,3)dioxol-5-yl-4-pyridin-2-yl-1H-imidazol-2-yl)benzamide] results in increased expression of RAP1GAP2 mRNA (PMID 27188386)
- [NOG protein co-treated with entinostat co-treated with the compound co-treated with 4-(5-benzo(1,3)dioxol-5-yl-4-pyridin-2-yl-1H-imidazol-2-yl)benzamide] results in increased expression of RARB mRNA (PMID 27188386)
- [NOG protein co-treated with entinostat co-treated with the compound co-treated with 4-(5-benzo(1,3)dioxol-5-yl-4-pyridin-2-yl-1H-imidazol-2-yl)benzamide] results in increased expression of RARRES2 mRNA (PMID 27188386)
- [NOG protein co-treated with entinostat co-treated with the compound co-treated with 4-(5-benzo(1,3)dioxol-5-yl-4-pyridin-2-yl-1H-imidazol-2-yl)benzamide] results in increased expression of RASEF mRNA (PMID 27188386)
- [NOG protein co-treated with entinostat co-treated with the compound co-treated with 4-(5-benzo(1,3)dioxol-5-yl-4-pyridin-2-yl-1H-imidazol-2-yl)benzamide] results in increased expression of RASGEF1A mRNA (PMID 27188386)
- [NOG protein co-treated with entinostat co-treated with the compound co-treated with 4-(5-benzo(1,3)dioxol-5-yl-4-pyridin-2-yl-1H-imidazol-2-yl)benzamide] results in increased expression of RASGRF2 mRNA (PMID 27188386)
- [NOG protein co-treated with entinostat co-treated with the compound co-treated with 4-(5-benzo(1,3)dioxol-5-yl-4-pyridin-2-yl-1H-imidazol-2-yl)benzamide] results in increased expression of RASGRP2 mRNA (PMID 27188386)
- [NOG protein co-treated with entinostat co-treated with the compound co-treated with 4-(5-benzo(1,3)dioxol-5-yl-4-pyridin-2-yl-1H-imidazol-2-yl)benzamide] results in increased expression of RASL11B mRNA (PMID 27188386)
- [NOG protein co-treated with entinostat co-treated with the compound co-treated with 4-(5-benzo(1,3)dioxol-5-yl-4-pyridin-2-yl-1H-imidazol-2-yl)benzamide] results in increased expression of RASL12 mRNA (PMID 27188386)
- [NOG protein co-treated with entinostat co-treated with the compound co-treated with 4-(5-benzo(1,3)dioxol-5-yl-4-pyridin-2-yl-1H-imidazol-2-yl)benzamide] results in increased expression of RASSF3 mRNA (PMID 27188386)
- [NOG protein co-treated with entinostat co-treated with the compound co-treated with 4-(5-benzo(1,3)dioxol-5-yl-4-pyridin-2-yl-1H-imidazol-2-yl)benzamide] results in increased expression of RASSF5 mRNA (PMID 27188386)
- [NOG protein co-treated with entinostat co-treated with the compound co-treated with 4-(5-benzo(1,3)dioxol-5-yl-4-pyridin-2-yl-1H-imidazol-2-yl)benzamide] results in increased expression of RBFOX3 mRNA (PMID 27188386)
- [NOG protein co-treated with entinostat co-treated with the compound co-treated with 4-(5-benzo(1,3)dioxol-5-yl-4-pyridin-2-yl-1H-imidazol-2-yl)benzamide] results in increased expression of RBM47 mRNA (PMID 27188386)
- [NOG protein co-treated with entinostat co-treated with the compound co-treated with 4-(5-benzo(1,3)dioxol-5-yl-4-pyridin-2-yl-1H-imidazol-2-yl)benzamide] results in increased expression of RBP7 mRNA (PMID 27188386)
- [NOG protein co-treated with entinostat co-treated with the compound co-treated with 4-(5-benzo(1,3)dioxol-5-yl-4-pyridin-2-yl-1H-imidazol-2-yl)benzamide] results in increased expression of RBPMS2 mRNA (PMID 27188386)
- [NOG protein co-treated with entinostat co-treated with the compound co-treated with 4-(5-benzo(1,3)dioxol-5-yl-4-pyridin-2-yl-1H-imidazol-2-yl)benzamide] results in increased expression of RBPMS mRNA (PMID 27188386)
- [NOG protein co-treated with entinostat co-treated with the compound co-treated with 4-(5-benzo(1,3)dioxol-5-yl-4-pyridin-2-yl-1H-imidazol-2-yl)benzamide] results in increased expression of RET mRNA (PMID 27188386)
- [NOG protein co-treated with entinostat co-treated with the compound co-treated with 4-(5-benzo(1,3)dioxol-5-yl-4-pyridin-2-yl-1H-imidazol-2-yl)benzamide] results in increased expression of RGL3 mRNA (PMID 27188386)
- [NOG protein co-treated with entinostat co-treated with the compound co-treated with 4-(5-benzo(1,3)dioxol-5-yl-4-pyridin-2-yl-1H-imidazol-2-yl)benzamide] results in increased expression of RGN mRNA (PMID 27188386)
- [NOG protein co-treated with entinostat co-treated with the compound co-treated with 4-(5-benzo(1,3)dioxol-5-yl-4-pyridin-2-yl-1H-imidazol-2-yl)benzamide] results in increased expression of RGS5 mRNA (PMID 27188386)
- [NOG protein co-treated with entinostat co-treated with the compound co-treated with 4-(5-benzo(1,3)dioxol-5-yl-4-pyridin-2-yl-1H-imidazol-2-yl)benzamide] results in increased expression of RHBDL3 mRNA (PMID 27188386)
- [NOG protein co-treated with entinostat co-treated with the compound co-treated with 4-(5-benzo(1,3)dioxol-5-yl-4-pyridin-2-yl-1H-imidazol-2-yl)benzamide] results in increased expression of RHOF mRNA (PMID 27188386)
- [NOG protein co-treated with entinostat co-treated with the compound co-treated with 4-(5-benzo(1,3)dioxol-5-yl-4-pyridin-2-yl-1H-imidazol-2-yl)benzamide] results in increased expression of RHOQ mRNA (PMID 27188386)
- [NOG protein co-treated with entinostat co-treated with the compound co-treated with 4-(5-benzo(1,3)dioxol-5-yl-4-pyridin-2-yl-1H-imidazol-2-yl)benzamide] results in increased expression of RHPN2 mRNA (PMID 27188386)
- [NOG protein co-treated with entinostat co-treated with the compound co-treated with 4-(5-benzo(1,3)dioxol-5-yl-4-pyridin-2-yl-1H-imidazol-2-yl)benzamide] results in increased expression of RIMS3 mRNA (PMID 27188386)
- [NOG protein co-treated with entinostat co-treated with the compound co-treated with 4-(5-benzo(1,3)dioxol-5-yl-4-pyridin-2-yl-1H-imidazol-2-yl)benzamide] results in increased expression of RIPK4 mRNA (PMID 27188386)
- [NOG protein co-treated with entinostat co-treated with the compound co-treated with 4-(5-benzo(1,3)dioxol-5-yl-4-pyridin-2-yl-1H-imidazol-2-yl)benzamide] results in increased expression of RIPOR2 mRNA (PMID 27188386)
- [NOG protein co-treated with entinostat co-treated with the compound co-treated with 4-(5-benzo(1,3)dioxol-5-yl-4-pyridin-2-yl-1H-imidazol-2-yl)benzamide] results in increased expression of RNF144B mRNA (PMID 27188386)
- [NOG protein co-treated with entinostat co-treated with the compound co-treated with 4-(5-benzo(1,3)dioxol-5-yl-4-pyridin-2-yl-1H-imidazol-2-yl)benzamide] results in increased expression of RNF150 mRNA (PMID 27188386)
- [NOG protein co-treated with entinostat co-treated with the compound co-treated with 4-(5-benzo(1,3)dioxol-5-yl-4-pyridin-2-yl-1H-imidazol-2-yl)benzamide] results in increased expression of RNF43 mRNA (PMID 27188386)
- [NOG protein co-treated with entinostat co-treated with the compound co-treated with 4-(5-benzo(1,3)dioxol-5-yl-4-pyridin-2-yl-1H-imidazol-2-yl)benzamide] results in increased expression of ROR1 mRNA (PMID 27188386)
- [NOG protein co-treated with entinostat co-treated with the compound co-treated with 4-(5-benzo(1,3)dioxol-5-yl-4-pyridin-2-yl-1H-imidazol-2-yl)benzamide] results in increased expression of RPL22L1 mRNA (PMID 27188386)
- [NOG protein co-treated with entinostat co-treated with the compound co-treated with 4-(5-benzo(1,3)dioxol-5-yl-4-pyridin-2-yl-1H-imidazol-2-yl)benzamide] results in increased expression of RPP25 mRNA (PMID 27188386)
- [NOG protein co-treated with entinostat co-treated with the compound co-treated with 4-(5-benzo(1,3)dioxol-5-yl-4-pyridin-2-yl-1H-imidazol-2-yl)benzamide] results in increased expression of RPRML mRNA (PMID 27188386)
- [NOG protein co-treated with entinostat co-treated with the compound co-treated with 4-(5-benzo(1,3)dioxol-5-yl-4-pyridin-2-yl-1H-imidazol-2-yl)benzamide] results in increased expression of RPRM mRNA (PMID 27188386)
- [NOG protein co-treated with entinostat co-treated with the compound co-treated with 4-(5-benzo(1,3)dioxol-5-yl-4-pyridin-2-yl-1H-imidazol-2-yl)benzamide] results in increased expression of RPS24 mRNA (PMID 27188386)
- [NOG protein co-treated with entinostat co-treated with the compound co-treated with 4-(5-benzo(1,3)dioxol-5-yl-4-pyridin-2-yl-1H-imidazol-2-yl)benzamide] results in increased expression of RRBP1 mRNA (PMID 27188386)
- [NOG protein co-treated with entinostat co-treated with the compound co-treated with 4-(5-benzo(1,3)dioxol-5-yl-4-pyridin-2-yl-1H-imidazol-2-yl)benzamide] results in increased expression of RTN4IP1 mRNA (PMID 27188386)
- [NOG protein co-treated with entinostat co-treated with the compound co-treated with 4-(5-benzo(1,3)dioxol-5-yl-4-pyridin-2-yl-1H-imidazol-2-yl)benzamide] results in increased expression of RTP1 mRNA (PMID 27188386)
- [NOG protein co-treated with entinostat co-treated with the compound co-treated with 4-(5-benzo(1,3)dioxol-5-yl-4-pyridin-2-yl-1H-imidazol-2-yl)benzamide] results in increased expression of RUNX1T1 mRNA (PMID 27188386)
- [NOG protein co-treated with entinostat co-treated with the compound co-treated with 4-(5-benzo(1,3)dioxol-5-yl-4-pyridin-2-yl-1H-imidazol-2-yl)benzamide] results in increased expression of RUNX3 mRNA (PMID 27188386)
- [NOG protein co-treated with entinostat co-treated with the compound co-treated with 4-(5-benzo(1,3)dioxol-5-yl-4-pyridin-2-yl-1H-imidazol-2-yl)benzamide] results in increased expression of S100A10 mRNA (PMID 27188386)
- [NOG protein co-treated with entinostat co-treated with the compound co-treated with 4-(5-benzo(1,3)dioxol-5-yl-4-pyridin-2-yl-1H-imidazol-2-yl)benzamide] results in increased expression of S100A4 mRNA (PMID 27188386)
- [NOG protein co-treated with entinostat co-treated with the compound co-treated with 4-(5-benzo(1,3)dioxol-5-yl-4-pyridin-2-yl-1H-imidazol-2-yl)benzamide] results in increased expression of S100A6 mRNA (PMID 27188386)
- [NOG protein co-treated with entinostat co-treated with the compound co-treated with 4-(5-benzo(1,3)dioxol-5-yl-4-pyridin-2-yl-1H-imidazol-2-yl)benzamide] results in increased expression of S1PR5 mRNA (PMID 27188386)
- [NOG protein co-treated with entinostat co-treated with the compound co-treated with 4-(5-benzo(1,3)dioxol-5-yl-4-pyridin-2-yl-1H-imidazol-2-yl)benzamide] results in increased expression of SAMHD1 mRNA (PMID 27188386)
- [NOG protein co-treated with entinostat co-treated with the compound co-treated with 4-(5-benzo(1,3)dioxol-5-yl-4-pyridin-2-yl-1H-imidazol-2-yl)benzamide] results in increased expression of SC5D mRNA (PMID 27188386)
- [NOG protein co-treated with entinostat co-treated with the compound co-treated with 4-(5-benzo(1,3)dioxol-5-yl-4-pyridin-2-yl-1H-imidazol-2-yl)benzamide] results in increased expression of SCARB1 mRNA (PMID 27188386)
- [NOG protein co-treated with entinostat co-treated with the compound co-treated with 4-(5-benzo(1,3)dioxol-5-yl-4-pyridin-2-yl-1H-imidazol-2-yl)benzamide] results in increased expression of SCG3 mRNA (PMID 27188386)
- [NOG protein co-treated with entinostat co-treated with the compound co-treated with 4-(5-benzo(1,3)dioxol-5-yl-4-pyridin-2-yl-1H-imidazol-2-yl)benzamide] results in increased expression of SCGB3A2 mRNA (PMID 27188386)
- [NOG protein co-treated with entinostat co-treated with the compound co-treated with 4-(5-benzo(1,3)dioxol-5-yl-4-pyridin-2-yl-1H-imidazol-2-yl)benzamide] results in increased expression of SCNN1A mRNA (PMID 27188386)
- [NOG protein co-treated with entinostat co-treated with the compound co-treated with 4-(5-benzo(1,3)dioxol-5-yl-4-pyridin-2-yl-1H-imidazol-2-yl)benzamide] results in increased expression of SCNN1G mRNA (PMID 27188386)
- [NOG protein co-treated with entinostat co-treated with the compound co-treated with 4-(5-benzo(1,3)dioxol-5-yl-4-pyridin-2-yl-1H-imidazol-2-yl)benzamide] results in increased expression of SEC24D mRNA (PMID 27188386)
- [NOG protein co-treated with entinostat co-treated with the compound co-treated with 4-(5-benzo(1,3)dioxol-5-yl-4-pyridin-2-yl-1H-imidazol-2-yl)benzamide] results in increased expression of SEL1L3 mRNA (PMID 27188386)
- [NOG protein co-treated with entinostat co-treated with the compound co-treated with 4-(5-benzo(1,3)dioxol-5-yl-4-pyridin-2-yl-1H-imidazol-2-yl)benzamide] results in increased expression of SELENOP mRNA (PMID 27188386)
- [NOG protein co-treated with entinostat co-treated with the compound co-treated with 4-(5-benzo(1,3)dioxol-5-yl-4-pyridin-2-yl-1H-imidazol-2-yl)benzamide] results in increased expression of SEMA3B mRNA (PMID 27188386)
- [NOG protein co-treated with entinostat co-treated with the compound co-treated with 4-(5-benzo(1,3)dioxol-5-yl-4-pyridin-2-yl-1H-imidazol-2-yl)benzamide] results in increased expression of SEMA3E mRNA (PMID 27188386)
- [NOG protein co-treated with entinostat co-treated with the compound co-treated with 4-(5-benzo(1,3)dioxol-5-yl-4-pyridin-2-yl-1H-imidazol-2-yl)benzamide] results in increased expression of SEMA6A mRNA (PMID 27188386)
- [NOG protein co-treated with entinostat co-treated with the compound co-treated with 4-(5-benzo(1,3)dioxol-5-yl-4-pyridin-2-yl-1H-imidazol-2-yl)benzamide] results in increased expression of SEPTIN6 mRNA (PMID 27188386)
- [NOG protein co-treated with entinostat co-treated with the compound co-treated with 4-(5-benzo(1,3)dioxol-5-yl-4-pyridin-2-yl-1H-imidazol-2-yl)benzamide] results in increased expression of SERPINA5 mRNA (PMID 27188386)
- [NOG protein co-treated with entinostat co-treated with the compound co-treated with 4-(5-benzo(1,3)dioxol-5-yl-4-pyridin-2-yl-1H-imidazol-2-yl)benzamide] results in increased expression of SERPINB6 mRNA (PMID 27188386)
- [NOG protein co-treated with entinostat co-treated with the compound co-treated with 4-(5-benzo(1,3)dioxol-5-yl-4-pyridin-2-yl-1H-imidazol-2-yl)benzamide] results in increased expression of SERPINB9 mRNA (PMID 27188386)
- [NOG protein co-treated with entinostat co-treated with the compound co-treated with 4-(5-benzo(1,3)dioxol-5-yl-4-pyridin-2-yl-1H-imidazol-2-yl)benzamide] results in increased expression of SERPINE1 mRNA (PMID 27188386)
- [NOG protein co-treated with entinostat co-treated with the compound co-treated with 4-(5-benzo(1,3)dioxol-5-yl-4-pyridin-2-yl-1H-imidazol-2-yl)benzamide] results in increased expression of SEZ6 mRNA (PMID 27188386)
- [NOG protein co-treated with entinostat co-treated with the compound co-treated with 4-(5-benzo(1,3)dioxol-5-yl-4-pyridin-2-yl-1H-imidazol-2-yl)benzamide] results in increased expression of SFMBT2 mRNA (PMID 27188386)
- [NOG protein co-treated with entinostat co-treated with the compound co-treated with 4-(5-benzo(1,3)dioxol-5-yl-4-pyridin-2-yl-1H-imidazol-2-yl)benzamide] results in increased expression of SGK3 mRNA (PMID 27188386)
- [NOG protein co-treated with entinostat co-treated with the compound co-treated with 4-(5-benzo(1,3)dioxol-5-yl-4-pyridin-2-yl-1H-imidazol-2-yl)benzamide] results in increased expression of SH2B3 mRNA (PMID 27188386)
- [NOG protein co-treated with entinostat co-treated with the compound co-treated with 4-(5-benzo(1,3)dioxol-5-yl-4-pyridin-2-yl-1H-imidazol-2-yl)benzamide] results in increased expression of SH2D3A mRNA (PMID 27188386)
- [NOG protein co-treated with entinostat co-treated with the compound co-treated with 4-(5-benzo(1,3)dioxol-5-yl-4-pyridin-2-yl-1H-imidazol-2-yl)benzamide] results in increased expression of SH3KBP1 mRNA (PMID 27188386)
- [NOG protein co-treated with entinostat co-treated with the compound co-treated with 4-(5-benzo(1,3)dioxol-5-yl-4-pyridin-2-yl-1H-imidazol-2-yl)benzamide] results in increased expression of SHB mRNA (PMID 27188386)
- [NOG protein co-treated with entinostat co-treated with the compound co-treated with 4-(5-benzo(1,3)dioxol-5-yl-4-pyridin-2-yl-1H-imidazol-2-yl)benzamide] results in increased expression of SHE mRNA (PMID 27188386)
- [NOG protein co-treated with entinostat co-treated with the compound co-treated with 4-(5-benzo(1,3)dioxol-5-yl-4-pyridin-2-yl-1H-imidazol-2-yl)benzamide] results in increased expression of SHFL mRNA (PMID 27188386)
- [NOG protein co-treated with entinostat co-treated with the compound co-treated with 4-(5-benzo(1,3)dioxol-5-yl-4-pyridin-2-yl-1H-imidazol-2-yl)benzamide] results in increased expression of SKAP2 mRNA (PMID 27188386)
- [NOG protein co-treated with entinostat co-treated with the compound co-treated with 4-(5-benzo(1,3)dioxol-5-yl-4-pyridin-2-yl-1H-imidazol-2-yl)benzamide] results in increased expression of SLC10A4 mRNA (PMID 27188386)
- [NOG protein co-treated with entinostat co-treated with the compound co-treated with 4-(5-benzo(1,3)dioxol-5-yl-4-pyridin-2-yl-1H-imidazol-2-yl)benzamide] results in increased expression of SLC15A3 mRNA (PMID 27188386)
- [NOG protein co-treated with entinostat co-treated with the compound co-treated with 4-(5-benzo(1,3)dioxol-5-yl-4-pyridin-2-yl-1H-imidazol-2-yl)benzamide] results in increased expression of SLC16A1-AS1 mRNA (PMID 27188386)
- [NOG protein co-treated with entinostat co-treated with the compound co-treated with 4-(5-benzo(1,3)dioxol-5-yl-4-pyridin-2-yl-1H-imidazol-2-yl)benzamide] results in increased expression of SLC16A1 mRNA (PMID 27188386)
- [NOG protein co-treated with entinostat co-treated with the compound co-treated with 4-(5-benzo(1,3)dioxol-5-yl-4-pyridin-2-yl-1H-imidazol-2-yl)benzamide] results in increased expression of SLC18A2 mRNA (PMID 27188386)
- [NOG protein co-treated with entinostat co-treated with the compound co-treated with 4-(5-benzo(1,3)dioxol-5-yl-4-pyridin-2-yl-1H-imidazol-2-yl)benzamide] results in increased expression of SLC18B1 mRNA (PMID 27188386)
- [NOG protein co-treated with entinostat co-treated with the compound co-treated with 4-(5-benzo(1,3)dioxol-5-yl-4-pyridin-2-yl-1H-imidazol-2-yl)benzamide] results in increased expression of SLC24A3 mRNA (PMID 27188386)
- [NOG protein co-treated with entinostat co-treated with the compound co-treated with 4-(5-benzo(1,3)dioxol-5-yl-4-pyridin-2-yl-1H-imidazol-2-yl)benzamide] results in increased expression of SLC25A12 mRNA (PMID 27188386)
- [NOG protein co-treated with entinostat co-treated with the compound co-treated with 4-(5-benzo(1,3)dioxol-5-yl-4-pyridin-2-yl-1H-imidazol-2-yl)benzamide] results in increased expression of SLC2A3 mRNA (PMID 27188386)
- [NOG protein co-treated with entinostat co-treated with the compound co-treated with 4-(5-benzo(1,3)dioxol-5-yl-4-pyridin-2-yl-1H-imidazol-2-yl)benzamide] results in increased expression of SLC35D3 mRNA (PMID 27188386)
- [NOG protein co-treated with entinostat co-treated with the compound co-treated with 4-(5-benzo(1,3)dioxol-5-yl-4-pyridin-2-yl-1H-imidazol-2-yl)benzamide] results in increased expression of SLC35G2 mRNA (PMID 27188386)
- [NOG protein co-treated with entinostat co-treated with the compound co-treated with 4-(5-benzo(1,3)dioxol-5-yl-4-pyridin-2-yl-1H-imidazol-2-yl)benzamide] results in increased expression of SLC38A5 mRNA (PMID 27188386)
- [NOG protein co-treated with entinostat co-treated with the compound co-treated with 4-(5-benzo(1,3)dioxol-5-yl-4-pyridin-2-yl-1H-imidazol-2-yl)benzamide] results in increased expression of SLC39A14 mRNA (PMID 27188386)
- [NOG protein co-treated with entinostat co-treated with the compound co-treated with 4-(5-benzo(1,3)dioxol-5-yl-4-pyridin-2-yl-1H-imidazol-2-yl)benzamide] results in increased expression of SLC3A2 mRNA (PMID 27188386)
- [NOG protein co-treated with entinostat co-treated with the compound co-treated with 4-(5-benzo(1,3)dioxol-5-yl-4-pyridin-2-yl-1H-imidazol-2-yl)benzamide] results in increased expression of SLC43A1 mRNA (PMID 27188386)
- [NOG protein co-treated with entinostat co-treated with the compound co-treated with 4-(5-benzo(1,3)dioxol-5-yl-4-pyridin-2-yl-1H-imidazol-2-yl)benzamide] results in increased expression of SLC44A3 mRNA (PMID 27188386)
- [NOG protein co-treated with entinostat co-treated with the compound co-treated with 4-(5-benzo(1,3)dioxol-5-yl-4-pyridin-2-yl-1H-imidazol-2-yl)benzamide] results in increased expression of SLC47A1 mRNA (PMID 27188386)
- [NOG protein co-treated with entinostat co-treated with the compound co-treated with 4-(5-benzo(1,3)dioxol-5-yl-4-pyridin-2-yl-1H-imidazol-2-yl)benzamide] results in increased expression of SLC4A11 mRNA (PMID 27188386)
- [NOG protein co-treated with entinostat co-treated with the compound co-treated with 4-(5-benzo(1,3)dioxol-5-yl-4-pyridin-2-yl-1H-imidazol-2-yl)benzamide] results in increased expression of SLC52A3 mRNA (PMID 27188386)
- [NOG protein co-treated with entinostat co-treated with the compound co-treated with 4-(5-benzo(1,3)dioxol-5-yl-4-pyridin-2-yl-1H-imidazol-2-yl)benzamide] results in increased expression of SLC7A10 mRNA (PMID 27188386)
- [NOG protein co-treated with entinostat co-treated with the compound co-treated with 4-(5-benzo(1,3)dioxol-5-yl-4-pyridin-2-yl-1H-imidazol-2-yl)benzamide] results in increased expression of SLC7A11 mRNA (PMID 27188386)
- [NOG protein co-treated with entinostat co-treated with the compound co-treated with 4-(5-benzo(1,3)dioxol-5-yl-4-pyridin-2-yl-1H-imidazol-2-yl)benzamide] results in increased expression of SLC7A3 mRNA (PMID 27188386)
- [NOG protein co-treated with entinostat co-treated with the compound co-treated with 4-(5-benzo(1,3)dioxol-5-yl-4-pyridin-2-yl-1H-imidazol-2-yl)benzamide] results in increased expression of SLC7A5 mRNA (PMID 27188386)
- [NOG protein co-treated with entinostat co-treated with the compound co-treated with 4-(5-benzo(1,3)dioxol-5-yl-4-pyridin-2-yl-1H-imidazol-2-yl)benzamide] results in increased expression of SLCO4A1 mRNA (PMID 27188386)
- [NOG protein co-treated with entinostat co-treated with the compound co-treated with 4-(5-benzo(1,3)dioxol-5-yl-4-pyridin-2-yl-1H-imidazol-2-yl)benzamide] results in increased expression of SLCO4C1 mRNA (PMID 27188386)
- [NOG protein co-treated with entinostat co-treated with the compound co-treated with 4-(5-benzo(1,3)dioxol-5-yl-4-pyridin-2-yl-1H-imidazol-2-yl)benzamide] results in increased expression of SLFN13 mRNA (PMID 27188386)
- [NOG protein co-treated with entinostat co-treated with the compound co-treated with 4-(5-benzo(1,3)dioxol-5-yl-4-pyridin-2-yl-1H-imidazol-2-yl)benzamide] results in increased expression of SLIT1 mRNA (PMID 27188386)
- [NOG protein co-treated with entinostat co-treated with the compound co-treated with 4-(5-benzo(1,3)dioxol-5-yl-4-pyridin-2-yl-1H-imidazol-2-yl)benzamide] results in increased expression of SMAD7 mRNA (PMID 27188386)
- [NOG protein co-treated with entinostat co-treated with the compound co-treated with 4-(5-benzo(1,3)dioxol-5-yl-4-pyridin-2-yl-1H-imidazol-2-yl)benzamide] results in increased expression of SMARCA2 mRNA (PMID 27188386)
- [NOG protein co-treated with entinostat co-treated with the compound co-treated with 4-(5-benzo(1,3)dioxol-5-yl-4-pyridin-2-yl-1H-imidazol-2-yl)benzamide] results in increased expression of SMIM24 mRNA (PMID 27188386)
- [NOG protein co-treated with entinostat co-treated with the compound co-treated with 4-(5-benzo(1,3)dioxol-5-yl-4-pyridin-2-yl-1H-imidazol-2-yl)benzamide] results in increased expression of SMIM3 mRNA (PMID 27188386)
- [NOG protein co-treated with entinostat co-treated with the compound co-treated with 4-(5-benzo(1,3)dioxol-5-yl-4-pyridin-2-yl-1H-imidazol-2-yl)benzamide] results in increased expression of SMIM43 mRNA (PMID 27188386)
- [NOG protein co-treated with entinostat co-treated with the compound co-treated with 4-(5-benzo(1,3)dioxol-5-yl-4-pyridin-2-yl-1H-imidazol-2-yl)benzamide] results in increased expression of SMKR1 mRNA (PMID 27188386)
- [NOG protein co-treated with entinostat co-treated with the compound co-treated with 4-(5-benzo(1,3)dioxol-5-yl-4-pyridin-2-yl-1H-imidazol-2-yl)benzamide] results in increased expression of SMOC2 mRNA (PMID 27188386)
- [NOG protein co-treated with entinostat co-treated with the compound co-treated with 4-(5-benzo(1,3)dioxol-5-yl-4-pyridin-2-yl-1H-imidazol-2-yl)benzamide] results in increased expression of SMPDL3B mRNA (PMID 27188386)
- [NOG protein co-treated with entinostat co-treated with the compound co-treated with 4-(5-benzo(1,3)dioxol-5-yl-4-pyridin-2-yl-1H-imidazol-2-yl)benzamide] results in increased expression of SOAT1 mRNA (PMID 27188386)
- [NOG protein co-treated with entinostat co-treated with the compound co-treated with 4-(5-benzo(1,3)dioxol-5-yl-4-pyridin-2-yl-1H-imidazol-2-yl)benzamide] results in increased expression of SOCS1 mRNA (PMID 27188386)
- [NOG protein co-treated with entinostat co-treated with the compound co-treated with 4-(5-benzo(1,3)dioxol-5-yl-4-pyridin-2-yl-1H-imidazol-2-yl)benzamide] results in increased expression of SOCS2 mRNA (PMID 27188386)
- [NOG protein co-treated with entinostat co-treated with the compound co-treated with 4-(5-benzo(1,3)dioxol-5-yl-4-pyridin-2-yl-1H-imidazol-2-yl)benzamide] results in increased expression of SOX8 mRNA (PMID 27188386)
- [NOG protein co-treated with entinostat co-treated with the compound co-treated with 4-(5-benzo(1,3)dioxol-5-yl-4-pyridin-2-yl-1H-imidazol-2-yl)benzamide] results in increased expression of SP140L mRNA (PMID 27188386)
- [NOG protein co-treated with entinostat co-treated with the compound co-treated with 4-(5-benzo(1,3)dioxol-5-yl-4-pyridin-2-yl-1H-imidazol-2-yl)benzamide] results in increased expression of SP5 mRNA (PMID 27188386)
- [NOG protein co-treated with entinostat co-treated with the compound co-treated with 4-(5-benzo(1,3)dioxol-5-yl-4-pyridin-2-yl-1H-imidazol-2-yl)benzamide] results in increased expression of SPAG1 mRNA (PMID 27188386)
- [NOG protein co-treated with entinostat co-treated with the compound co-treated with 4-(5-benzo(1,3)dioxol-5-yl-4-pyridin-2-yl-1H-imidazol-2-yl)benzamide] results in increased expression of SPINK2 mRNA (PMID 27188386)
- [NOG protein co-treated with entinostat co-treated with the compound co-treated with 4-(5-benzo(1,3)dioxol-5-yl-4-pyridin-2-yl-1H-imidazol-2-yl)benzamide] results in increased expression of SPMIP6 mRNA (PMID 27188386)
- [NOG protein co-treated with entinostat co-treated with the compound co-treated with 4-(5-benzo(1,3)dioxol-5-yl-4-pyridin-2-yl-1H-imidazol-2-yl)benzamide] results in increased expression of SPP1 mRNA (PMID 27188386)
- [NOG protein co-treated with entinostat co-treated with the compound co-treated with 4-(5-benzo(1,3)dioxol-5-yl-4-pyridin-2-yl-1H-imidazol-2-yl)benzamide] results in increased expression of SPTLC2 mRNA (PMID 27188386)

Compound: dorsomorphin (MeSH C516138)
